Arsenic (part 32 of 41)
Homo sapiens, Comparative Toxicogenomics Database, MeSH D001151

- [sodium arsenite results in increased abundance of Arsenic] which results in decreased expression of SNX5 mRNA (PMID 39836092)
- [sodium arsenate results in increased abundance of Arsenic] which results in increased expression of SOAT1 mRNA (PMID 32525701)
- [[sodium arsenite results in increased abundance of Arsenic] co-treated with [manganese chloride results in increased abundance of Manganese]] results in decreased expression of SOCS2 mRNA (PMID 39836092)
- [sodium arsenite results in increased abundance of Arsenic] which results in decreased expression of SOCS2 mRNA (PMID 39836092)
- [Folic Acid co-treated with Arsenic] affects the expression of SOCS3 mRNA (PMID 35490796)
- Folic Acid inhibits the reaction [Arsenic results in decreased methylation of SOCS3 promoter] (PMID 35490796)
- [Palmitic Acid co-treated with Arsenic] affects the expression of SOCS3 mRNA (PMID 33736254)
- [S-Adenosylmethionine co-treated with Arsenic] affects the expression of SOCS3 mRNA (PMID 35490796)
- S-Adenosylmethionine inhibits the reaction [Arsenic results in decreased methylation of SOCS3 promoter] (PMID 35490796)
- [S-Adenosylmethionine inhibits the reaction [Arsenic results in decreased methylation of SOCS3 promoter]] which results in decreased expression of SOCS3 mRNA (PMID 35490796, 35490796)
- [sodium arsenite results in increased abundance of Arsenic] promotes the reaction [Benzo(a)pyrene results in decreased expression of SOCS3 mRNA] (PMID 32062438)
- [sodium arsenite results in increased abundance of Arsenic] promotes the reaction [Benzo(a)pyrene results in decreased expression of SOCS3 protein] (PMID 32062438)
- SUV39H1 protein affects the reaction [[sodium arsenite results in increased abundance of Arsenic] promotes the reaction [Benzo(a)pyrene results in decreased expression of SOCS3 protein]] (PMID 32062438)
- [[sodium arsenite results in increased abundance of Arsenic] co-treated with [manganese chloride results in increased abundance of Manganese]] results in decreased expression of SOCS5 mRNA (PMID 39836092)
- [sodium arsenite results in increased abundance of Arsenic] which results in decreased expression of SOCS5 mRNA (PMID 39836092)
- [sodium arsenite results in increased abundance of Arsenic] which results in decreased expression of SOCS7 mRNA (PMID 39836092)
- [[Industrial Waste results in increased abundance of Trace Elements] which results in increased abundance of Arsenic] which affects the expression of SOD1 mRNA (PMID 34083740)
- [[sodium arsenite results in increased abundance of Arsenic] co-treated with [manganese chloride results in increased abundance of Manganese]] results in increased expression of SOD1 mRNA (PMID 39836092)
- [sodium arsenite results in increased abundance of Arsenic] which results in increased expression of SOD1 mRNA (PMID 37325564, 39836092)
- [Estradiol co-treated with [sodium arsenite results in increased abundance of Arsenic]] results in increased expression of SOD2 protein (PMID 35747940)
- SOD2 gene polymorphism affects the susceptibility to Arsenic (PMID 16076760)
- [sodium arsenite results in increased abundance of Arsenic] which results in increased expression of SOD2 protein (PMID 35747940)
- [[sodium arsenite results in increased abundance of Arsenic] co-treated with [manganese chloride results in increased abundance of Manganese]] results in increased expression of SORD mRNA (PMID 39836092)
- [sodium arsenite results in increased abundance of Arsenic] which results in increased expression of SORD mRNA (PMID 39836092)
- [sodium arsenite results in increased abundance of Arsenic] which results in increased expression of SOS2 mRNA (PMID 39836092)
- [sodium arsenite results in increased abundance of Arsenic] which results in increased expression of SOX12 mRNA (PMID 39836092)
- [[sodium arsenite results in increased abundance of Arsenic] co-treated with [manganese chloride results in increased abundance of Manganese]] results in decreased expression of SOX13 mRNA (PMID 39836092)
- [Arsenic co-treated with Estradiol] results in decreased expression of SOX2 mRNA (PMID 33047385)
- [sodium arsenate results in increased abundance of Arsenic] which results in decreased expression of SOX2 mRNA (PMID 32525701)
- [sodium arsenate results in increased abundance of Arsenic] which results in decreased expression of SOX21 mRNA (PMID 32525701)
- [Arsenic co-treated with Estradiol] results in decreased expression of SOX9 mRNA (PMID 33047385)
- SOX9 mRNA results in decreased susceptibility to Arsenic (PMID 17976673)
- [sodium arsenite results in increased abundance of Arsenic] which results in decreased expression of SP1 mRNA (PMID 36669534)
- [sodium arsenite results in increased abundance of Arsenic] which results in decreased expression of SP1 protein (PMID 36669534)
- [[sodium arsenite results in increased abundance of Arsenic] co-treated with [manganese chloride results in increased abundance of Manganese]] results in decreased expression of SP100 mRNA (PMID 39836092)
- [sodium arsenite results in increased abundance of Arsenic] which results in increased expression of SP140L mRNA (PMID 39836092)
- [sodium arsenite results in increased abundance of Arsenic] which results in increased expression of SPA17 mRNA (PMID 39836092)
- [sodium arsenite results in increased abundance of Arsenic] which results in decreased expression of SPAG5 mRNA (PMID 39836092)
- [[sodium arsenite results in increased abundance of Arsenic] co-treated with [manganese chloride results in increased abundance of Manganese]] results in increased expression of SPATA2 mRNA (PMID 39836092)
- [sodium arsenite results in increased abundance of Arsenic] which results in increased expression of SPATA2 mRNA (PMID 39836092)
- [[sodium arsenite results in increased abundance of Arsenic] co-treated with [manganese chloride results in increased abundance of Manganese]] results in decreased expression of SPATA6 mRNA (PMID 39836092)
- [[sodium arsenite results in increased abundance of Arsenic] co-treated with [manganese chloride results in increased abundance of Manganese]] results in decreased expression of SPATA6L mRNA (PMID 39836092)
- [[sodium arsenite results in increased abundance of Arsenic] co-treated with [manganese chloride results in increased abundance of Manganese]] results in decreased expression of SPC24 mRNA (PMID 39836092)
- [[sodium arsenite results in increased abundance of Arsenic] co-treated with [manganese chloride results in increased abundance of Manganese]] results in increased expression of SPCS1 mRNA (PMID 39836092)
- [sodium arsenite results in increased abundance of Arsenic] which results in increased expression of SPCS1 mRNA (PMID 39836092)
- [[sodium arsenite results in increased abundance of Arsenic] co-treated with [manganese chloride results in increased abundance of Manganese]] results in decreased expression of SPCS2 mRNA (PMID 39836092)
- [[sodium arsenite results in increased abundance of Arsenic] co-treated with [manganese chloride results in increased abundance of Manganese]] results in increased expression of SPCS2 mRNA (PMID 39836092)
- [sodium arsenite results in increased abundance of Arsenic] which results in decreased expression of SPCS2 mRNA (PMID 39836092)
- [sodium arsenite results in increased abundance of Arsenic] which results in increased expression of SPCS2 mRNA (PMID 39836092)
- [[sodium arsenite results in increased abundance of Arsenic] co-treated with [manganese chloride results in increased abundance of Manganese]] results in decreased expression of SPDL1 mRNA (PMID 39836092)
- [sodium arsenite results in increased abundance of Arsenic] which results in decreased expression of SPDL1 mRNA (PMID 39836092)
- SPDL1 protein results in increased export of and results in decreased abundance of Arsenic (PMID 24391030)
- [sodium arsenite results in increased abundance of Arsenic] which results in decreased expression of SPDYE16 mRNA (PMID 39836092)
- [[sodium arsenite results in increased abundance of Arsenic] co-treated with [manganese chloride results in increased abundance of Manganese]] results in decreased expression of SPECC1L mRNA (PMID 39836092)
- [sodium arsenite results in increased abundance of Arsenic] which results in decreased expression of SPECC1L mRNA (PMID 39836092)
- [sodium arsenite results in increased abundance of Arsenic] which results in decreased expression of SPEN mRNA (PMID 39836092)
- [[sodium arsenite results in increased abundance of Arsenic] co-treated with [manganese chloride results in increased abundance of Manganese]] results in decreased expression of SPG11 mRNA (PMID 39836092)
- [sodium arsenite results in increased abundance of Arsenic] which results in decreased expression of SPG11 mRNA (PMID 39836092)
- [sodium arsenate results in increased abundance of Arsenic] which results in increased expression of SPHK1 mRNA (PMID 32525701)
- [sodium arsenite results in increased abundance of Arsenic] which results in increased expression of SPHK1 mRNA (PMID 39836092)
- SPIB mRNA results in decreased susceptibility to Arsenic (PMID 17976673)
- [[sodium arsenite results in increased abundance of Arsenic] co-treated with [manganese chloride results in increased abundance of Manganese]] results in increased expression of SPIN2B mRNA (PMID 39836092)
- [sodium arsenite results in increased abundance of Arsenic] which results in increased expression of SPIN2B mRNA (PMID 39836092)
- [[sodium arsenite results in increased abundance of Arsenic] co-treated with [manganese chloride results in increased abundance of Manganese]] results in decreased expression of SPIN4 mRNA (PMID 39836092)
- [sodium arsenite results in increased abundance of Arsenic] which results in decreased expression of SPIN4 mRNA (PMID 39836092)
- [[sodium arsenite results in increased abundance of Arsenic] co-treated with [manganese chloride results in increased abundance of Manganese]] results in increased expression of SPINDOC mRNA (PMID 39836092)
- [sodium arsenite results in increased abundance of Arsenic] which results in increased expression of SPINDOC mRNA (PMID 39836092)
- [sodium arsenate results in increased abundance of Arsenic] which results in increased expression of SPINK1 mRNA (PMID 32525701)
- [sodium arsenate results in increased abundance of Arsenic] which results in decreased expression of SPINK6 mRNA (PMID 32525701)
- [sodium arsenate results in increased abundance of Arsenic] which results in decreased expression of SPINK7 mRNA (PMID 32525701)
- [sodium arsenite results in increased abundance of Arsenic] which results in decreased expression of SPIRE1 mRNA (PMID 39836092)
- [sodium arsenite results in increased abundance of Arsenic] which results in increased expression of SPMIP4 mRNA (PMID 39836092)
- [[sodium arsenite results in increased abundance of Arsenic] co-treated with [manganese chloride results in increased abundance of Manganese]] results in increased expression of SPNS1 mRNA (PMID 39836092)
- [sodium arsenite results in increased abundance of Arsenic] which results in increased expression of SPNS1 mRNA (PMID 39836092)
- [sodium arsenite results in increased abundance of Arsenic] which results in increased expression of SPOCK1 mRNA (PMID 39836092)
- [[sodium arsenite results in increased abundance of Arsenic] co-treated with [manganese chloride results in increased abundance of Manganese]] results in decreased expression of SPPL2B mRNA (PMID 39836092)
- [sodium arsenite results in increased abundance of Arsenic] which results in decreased expression of SPPL2B mRNA (PMID 39836092)
- [sodium arsenite results in increased abundance of Arsenic] which results in increased expression of SPR mRNA (PMID 39836092)
- [[sodium arsenite results in increased abundance of Arsenic] co-treated with [manganese chloride results in increased abundance of Manganese]] results in increased expression of SPRING1 mRNA (PMID 39836092)
- [sodium arsenite results in increased abundance of Arsenic] which results in increased expression of SPRING1 mRNA (PMID 39836092)
- [sodium arsenate results in increased abundance of Arsenic] which results in decreased expression of SPRR2A mRNA (PMID 32525701)
- [sodium arsenate results in increased abundance of Arsenic] which results in decreased expression of SPRR2B mRNA (PMID 32525701)
- [sodium arsenate results in increased abundance of Arsenic] which results in decreased expression of SPRR2C mRNA (PMID 32525701)
- [sodium arsenate results in increased abundance of Arsenic] which results in decreased expression of SPRR2D mRNA (PMID 32525701)
- [sodium arsenate results in increased abundance of Arsenic] which results in decreased expression of SPRR2E mRNA (PMID 32525701)
- [sodium arsenate results in increased abundance of Arsenic] which results in decreased expression of SPRR2F mRNA (PMID 32525701)
- [sodium arsenate results in increased abundance of Arsenic] which results in decreased expression of SPRR2G mRNA (PMID 32525701)
- [sodium arsenate results in increased abundance of Arsenic] which results in decreased expression of SPRR4 mRNA (PMID 32525701)
- [[sodium arsenite results in increased abundance of Arsenic] co-treated with [manganese chloride results in increased abundance of Manganese]] results in decreased expression of SPRY1 mRNA (PMID 39836092)
- [sodium arsenite results in increased abundance of Arsenic] which results in decreased expression of SPRY1 mRNA (PMID 39836092)
- [[sodium arsenite results in increased abundance of Arsenic] co-treated with [manganese chloride results in increased abundance of Manganese]] results in decreased expression of SPTAN1 mRNA (PMID 39836092)
- [sodium arsenite results in increased abundance of Arsenic] which results in decreased expression of SPTAN1 mRNA (PMID 39836092)
- [sodium arsenate results in increased abundance of Arsenic] which results in decreased expression of SPTBN1 mRNA (PMID 32525701)
- [[sodium arsenite results in increased abundance of Arsenic] co-treated with [manganese chloride results in increased abundance of Manganese]] results in decreased expression of SPTSSA mRNA (PMID 39836092)
- [sodium arsenate results in increased abundance of Arsenic] which results in decreased expression of SPTSSB mRNA (PMID 32525701)
- [sodium arsenite results in increased abundance of Arsenic] which results in decreased expression of SQLE mRNA (PMID 39836092)
- [Arsenic co-treated with Iron] results in increased expression of SQSTM1 mRNA (PMID 31739468)
- bafilomycin A1 inhibits the reaction [[sodium arsenite results in increased abundance of Arsenic] which results in decreased expression of SQSTM1 protein] (PMID 32645460)
- [sodium arsenate results in increased abundance of Arsenic] which results in increased expression of and results in increased phosphorylation of SQSTM1 protein (PMID 32525701)
- [sodium arsenate results in increased abundance of Arsenic] which results in increased expression of SQSTM1 mRNA (PMID 32525701)
- [[sodium arsenite results in increased abundance of Arsenic] co-treated with [manganese chloride results in increased abundance of Manganese]] results in increased expression of SQSTM1 mRNA (PMID 39836092)
- [sodium arsenite results in increased abundance of Arsenic] which results in decreased expression of SQSTM1 protein (PMID 32645460)
- [sodium arsenite results in increased abundance of Arsenic] which results in increased expression of SQSTM1 mRNA (PMID 39836092)
- UCA1 mRNA promotes the reaction [Arsenic results in increased expression of SQSTM1 protein] (PMID 29248574)
- Arsenic results in increased expression of and results in increased phosphorylation of SRC protein (PMID 36861143)
- Arsenic results in increased phosphorylation of and results in increased activity of SRC protein (PMID 23100159)
- Iron promotes the reaction [Arsenic results in increased phosphorylation of and results in increased activity of SRC protein] (PMID 23100159)
- [sodium arsenite results in increased abundance of Arsenic] which results in decreased expression of SRD5A3 mRNA (PMID 39836092)
- [[sodium arsenite results in increased abundance of Arsenic] co-treated with [manganese chloride results in increased abundance of Manganese]] results in decreased expression of SREBF1 mRNA (PMID 39836092)
- [sodium arsenite results in increased abundance of Arsenic] which results in decreased expression of SREBF1 mRNA (PMID 39836092)
- [[sodium arsenite results in increased abundance of Arsenic] co-treated with [manganese chloride results in increased abundance of Manganese]] results in decreased expression of SREBF2 mRNA (PMID 39836092)
- [sodium arsenite results in increased abundance of Arsenic] which results in decreased expression of SREBF2 mRNA (PMID 39836092)
- [[sodium arsenite results in increased abundance of Arsenic] co-treated with [manganese chloride results in increased abundance of Manganese]] results in increased expression of SREK1IP1 mRNA (PMID 39836092)
- [sodium arsenite results in increased abundance of Arsenic] which results in increased expression of SREK1IP1 mRNA (PMID 39836092)
- [sodium arsenite results in increased abundance of Arsenic] which results in increased expression of SRFBP1 mRNA (PMID 39836092)
- [sodium arsenate results in increased abundance of Arsenic] which results in increased expression of SRGAP1 mRNA (PMID 32525701)
- [[sodium arsenite results in increased abundance of Arsenic] co-treated with [manganese chloride results in increased abundance of Manganese]] results in decreased expression of SRGAP2C mRNA (PMID 39836092)
- [sodium arsenate results in increased abundance of Arsenic] which results in increased expression of SRGAP3 mRNA (PMID 32525701)
- [[sodium arsenite results in increased abundance of Arsenic] co-treated with [manganese chloride results in increased abundance of Manganese]] results in increased expression of SRGN mRNA (PMID 39836092)
- [sodium arsenite results in increased abundance of Arsenic] which results in increased expression of SRGN mRNA (PMID 39836092)
- [[sodium arsenite results in increased abundance of Arsenic] co-treated with [manganese chloride results in increased abundance of Manganese]] results in increased expression of SRI mRNA (PMID 39836092)
- [sodium arsenite results in increased abundance of Arsenic] which results in increased expression of SRI mRNA (PMID 39836092)
- [[sodium arsenite results in increased abundance of Arsenic] co-treated with [manganese chloride results in increased abundance of Manganese]] results in increased expression of SRM mRNA (PMID 39836092)
- [sodium arsenite results in increased abundance of Arsenic] which results in increased expression of SRM mRNA (PMID 39836092)
- [[sodium arsenite results in increased abundance of Arsenic] co-treated with [manganese chloride results in increased abundance of Manganese]] results in increased expression of SRPK1 mRNA (PMID 39836092)
- [sodium arsenite results in increased abundance of Arsenic] which results in increased expression of SRPK1 mRNA (PMID 39836092)
- [[sodium arsenite results in increased abundance of Arsenic] co-treated with [manganese chloride results in increased abundance of Manganese]] results in increased expression of SRPK2 mRNA (PMID 39836092)
- [sodium arsenite results in increased abundance of Arsenic] which results in increased expression of SRPK2 mRNA (PMID 39836092)
- [[sodium arsenite results in increased abundance of Arsenic] co-treated with [manganese chloride results in increased abundance of Manganese]] results in increased expression of SRPRB mRNA (PMID 39836092)
- [sodium arsenite results in increased abundance of Arsenic] which results in decreased expression of SRR mRNA (PMID 39836092)
- [sodium arsenite results in increased abundance of Arsenic] which results in increased expression of SRRM1 mRNA (PMID 39836092)
- [sodium arsenite results in increased abundance of Arsenic] which results in increased expression of SRRM2 protein (PMID 35072517)
- [sodium arsenite results in increased abundance of Arsenic] which results in decreased expression of SRRT mRNA (PMID 39836092)
- [[sodium arsenite results in increased abundance of Arsenic] co-treated with [manganese chloride results in increased abundance of Manganese]] results in decreased expression of SRSF5 mRNA (PMID 39836092)
- [sodium arsenite results in increased abundance of Arsenic] which results in decreased expression of SRSF5 mRNA (PMID 39836092)
- [[sodium arsenite results in increased abundance of Arsenic] co-treated with [manganese chloride results in increased abundance of Manganese]] results in increased expression of SRSF8 mRNA (PMID 39836092)
- [sodium arsenite results in increased abundance of Arsenic] which results in increased expression of SRSF8 mRNA (PMID 39836092)
- [[sodium arsenite results in increased abundance of Arsenic] co-treated with [manganese chloride results in increased abundance of Manganese]] results in increased expression of SRXN1 mRNA (PMID 39836092)
- [sodium arsenite results in increased abundance of Arsenic] which results in increased expression of SRXN1 mRNA (PMID 39836092)
- [sodium arsenite results in increased abundance of Arsenic] which results in increased expression of SS18L2 mRNA (PMID 39836092)
- [sodium arsenite results in increased abundance of Arsenic] which results in increased expression of SSB mRNA (PMID 39836092)
- [[sodium arsenite results in increased abundance of Arsenic] co-treated with [manganese chloride results in increased abundance of Manganese]] results in increased expression of SSBP1 mRNA (PMID 39836092)
- [sodium arsenite results in increased abundance of Arsenic] which results in increased expression of SSBP1 mRNA (PMID 39836092)
- [[sodium arsenite results in increased abundance of Arsenic] co-treated with [manganese chloride results in increased abundance of Manganese]] results in decreased expression of SSBP2 mRNA (PMID 39836092)
- [sodium arsenite results in increased abundance of Arsenic] which results in decreased expression of SSBP2 mRNA (PMID 39836092)
- [[sodium arsenite results in increased abundance of Arsenic] co-treated with [manganese chloride results in increased abundance of Manganese]] results in decreased expression of SSH3 mRNA (PMID 39836092)
- [sodium arsenite results in increased abundance of Arsenic] which results in decreased expression of SSH3 mRNA (PMID 39836092)
- [Arsenic co-treated with Iron] results in decreased expression of SSR1 mRNA (PMID 31739468)
- [[sodium arsenite results in increased abundance of Arsenic] co-treated with [manganese chloride results in increased abundance of Manganese]] results in increased expression of SSR3 mRNA (PMID 39836092)
- [sodium arsenite results in increased abundance of Arsenic] which results in increased expression of SSR3 mRNA (PMID 39836092)
- [[sodium arsenite results in increased abundance of Arsenic] co-treated with [manganese chloride results in increased abundance of Manganese]] results in increased expression of SSR4 mRNA (PMID 39836092)
- [sodium arsenite results in increased abundance of Arsenic] which results in increased expression of SSR4 mRNA (PMID 39836092)
- [sodium arsenite results in increased abundance of Arsenic] which results in decreased expression of SSRP1 mRNA (PMID 39836092)
- [[sodium arsenite results in increased abundance of Arsenic] co-treated with [manganese chloride results in increased abundance of Manganese]] results in decreased expression of ST3GAL5 mRNA (PMID 39836092)
- [sodium arsenite results in increased abundance of Arsenic] which results in decreased expression of ST3GAL5 mRNA (PMID 39836092)
- [[sodium arsenite results in increased abundance of Arsenic] co-treated with [manganese chloride results in increased abundance of Manganese]] results in increased expression of ST6GAL1 mRNA (PMID 39836092)
- [sodium arsenite results in increased abundance of Arsenic] which results in increased expression of ST6GAL1 mRNA (PMID 39836092)
- [[sodium arsenite results in increased abundance of Arsenic] co-treated with [manganese chloride results in increased abundance of Manganese]] results in decreased expression of STAG1 mRNA (PMID 39836092)
- [sodium arsenite results in increased abundance of Arsenic] which results in decreased expression of STAG3L1 mRNA (PMID 39836092)
- [sodium arsenite results in increased abundance of Arsenic] which results in increased expression of STAM2 mRNA (PMID 39836092)
- [sodium arsenite results in increased abundance of Arsenic] which results in decreased expression of STARD3 mRNA (PMID 39836092)
- [[sodium arsenite results in increased abundance of Arsenic] co-treated with [manganese chloride results in increased abundance of Manganese]] results in decreased expression of STARD4 mRNA (PMID 39836092)
- [sodium arsenite results in increased abundance of Arsenic] which results in decreased expression of STARD4 mRNA (PMID 39836092)
- [sodium arsenite results in increased abundance of Arsenic] which results in decreased expression of STARD5 mRNA (PMID 39836092)
- [[sodium arsenite results in increased abundance of Arsenic] co-treated with [manganese chloride results in increased abundance of Manganese]] results in decreased expression of STARD9 mRNA (PMID 39836092)
- [sodium arsenite results in increased abundance of Arsenic] which results in decreased expression of STARD9 mRNA (PMID 39836092)
- [sodium arsenite results in increased abundance of Arsenic] which results in increased expression of STAT2 mRNA (PMID 39836092)
- Acetylcysteine inhibits the reaction [Arsenic analog results in increased phosphorylation of STAT3 protein] (PMID 24582688)
- Genistein inhibits the reaction [[sodium arsenite results in increased abundance of Arsenic] which results in increased phosphorylation of STAT3 protein] (PMID 33396024)
- reparixin inhibits the reaction [[sodium arsenite results in increased abundance of Arsenic] which results in increased phosphorylation of STAT3 protein] (PMID 33396024)
- [[sodium arsenite results in increased abundance of Arsenic] co-treated with [manganese chloride results in increased abundance of Manganese]] results in decreased expression of STAT3 mRNA (PMID 39836092)
- [sodium arsenite results in increased abundance of Arsenic] which results in decreased expression of STAT3 mRNA (PMID 39836092)
- [sodium arsenite results in increased abundance of Arsenic] which results in increased phosphorylation of STAT3 protein (PMID 33396024)
- STAT3 protein affects the reaction [Arsenic results in increased expression of VEGFA protein] (PMID 25559853)
- STAT3 results in decreased susceptibility to Arsenic (PMID 15116095)
- [sodium arsenite results in increased abundance of Arsenic] which results in increased expression of STAT5A mRNA (PMID 39836092)
- [sodium arsenite results in increased abundance of Arsenic] which results in decreased expression of STAT5B mRNA (PMID 39836092)
- [[sodium arsenite results in increased abundance of Arsenic] co-treated with [manganese chloride results in increased abundance of Manganese]] results in increased expression of STAT6 mRNA (PMID 39836092)
- [sodium arsenite results in increased abundance of Arsenic] which results in increased expression of STAT6 mRNA (PMID 39836092)
- [sodium arsenate results in increased abundance of Arsenic] which results in increased expression of STC1 mRNA (PMID 32525701)
- [sodium arsenite results in increased abundance of Arsenic] which results in increased expression of STC2 mRNA (PMID 39836092)
- [sodium arsenite results in increased abundance of Arsenic] which results in increased expression of STEAP1 mRNA (PMID 39836092)
- [[sodium arsenite results in increased abundance of Arsenic] co-treated with [manganese chloride results in increased abundance of Manganese]] results in increased expression of STEAP1B mRNA (PMID 39836092)
- [sodium arsenite results in increased abundance of Arsenic] which results in increased expression of STEAP1B mRNA (PMID 39836092)
- [sodium arsenate results in increased abundance of Arsenic] which results in decreased expression of STEAP4 mRNA (PMID 32525701)
- [[sodium arsenite results in increased abundance of Arsenic] co-treated with [manganese chloride results in increased abundance of Manganese]] results in increased expression of STEEP1 mRNA (PMID 39836092)
- [sodium arsenite results in increased abundance of Arsenic] which results in increased expression of STEEP1 mRNA (PMID 39836092)
- [[sodium arsenite results in increased abundance of Arsenic] co-treated with [manganese chloride results in increased abundance of Manganese]] results in increased expression of STIMATE mRNA (PMID 39836092)
- [[sodium arsenite results in increased abundance of Arsenic] co-treated with [manganese chloride results in increased abundance of Manganese]] results in decreased expression of STING1 mRNA (PMID 39836092)
- [sodium arsenite results in increased abundance of Arsenic] which results in decreased expression of STING1 mRNA (PMID 39836092)
- [[sodium arsenite results in increased abundance of Arsenic] co-treated with [manganese chloride results in increased abundance of Manganese]] results in increased expression of STIP1 mRNA (PMID 39836092)
- [sodium arsenite results in increased abundance of Arsenic] which results in increased expression of STK17A mRNA (PMID 39836092)
- [sodium arsenite results in increased abundance of Arsenic] which results in decreased expression of STK24 mRNA (PMID 39836092)
- [[sodium arsenite results in increased abundance of Arsenic] co-treated with [manganese chloride results in increased abundance of Manganese]] results in decreased expression of STK25 mRNA (PMID 39836092)
- [sodium arsenite results in increased abundance of Arsenic] which results in decreased expression of STK25 mRNA (PMID 39836092)
- [sodium arsenite results in increased abundance of Arsenic] which results in decreased expression of STK3 mRNA (PMID 39836092)
